Disease: Parkinsonian syndrome
KEGG disease H01600
Category: Neurodegenerative disease

Parkinsonian syndromes (PS) are multisystemic diseases that produce not only motor and cognitive function impairment, but also other disorders that require the intervention of specialists other than the neurologist. PS include idiopathic Parkinson disease (PD), progressive supranuclear palsy (PSP), multiple system atrophy (MSA), corticobasal degeneration (CBD), and vascular Parkinsonism (VaP), among other rarer causes of parkinsonism. Point mutations, duplications and triplications in the alpha-synuclein gene cause a rare dominant form of PS in families. Mutations in the leucine-rich repeat kinase 2 (LRRK2) gene have been identified as a much more common cause for dominant PS, especially in certain ethnic groups, while mutations in the parkin gene, in DJ-1, PINK1 and ATP13A2 cause autosomal recessive parkinsonism of early onset.

[Genes]
* SNCA (synuclein alpha)
* LRRK2 (leucine rich repeat kinase 2)
* Parkin (parkin RBR E3 ubiquitin protein ligase)
* PINK1 (PTEN induced kinase 1)
* DJ-1 (Parkinsonism associated deglycase)
* ATP13A2 (ATPase cation transporting 13A2)
* SYNJ1 (synaptojanin 1)
* DNAJC13 (DnaJ heat shock protein family (Hsp40) member C13)
* VPS13C (vacuolar protein sorting 13 homolog C)

[Pathways]
* Mitophagy - animal (hsa04137)

[Networks]
* Mitophagy (nt06536)

[Drugs]
* Diphenhydramine hydrochloride
* Trihexyphenidyl hydrochloride
* Biperiden hydrochloride
* Biperiden lactate
* Profenamine hydrochloride
* Benztropine mesylate
* Levodopa
* Carbidopa hydrate and levodopa
* Amantadine hydrochloride
* Tolcapone
* Carbidopa

[Classification]
* Human diseases in ICD-11 classification > 08 Diseases of the nervous system > Movement disorders > 8A00  Parkinsonism
* Pathway-based classification of diseases > Cellular processes > nt06536  Mitophagy

[Cross-references]
* ICD-11: 8A00
* MeSH: D020734

[References]
* Williams DR and Litvan I. Parkinsonian syndromes. Continuum (Minneap Minn) 19:1189-212 (2013) PMID:24092286 [description, drug]
* Bonifati V. Genetics of parkinsonism. Parkinsonism Relat Disord 13 Suppl 3:S233-41 (2007) doi:10.1016/S1353-8020(08)70008-7
* Pezzoli G et al. An overview of parkinsonian syndromes: data from the literature and from an Italian data-base. Sleep Med 5:181-7 (2004) doi:10.1016/j.sleep.2003.10.009
* Biskup S et al. Genes associated with Parkinson syndrome. J Neurol 255 Suppl 5:8-17 (2008) doi:10.1007/s00415-008-5005-2
* Cicchetti F et al. Environmental toxins and Parkinson's disease: what have we learned from pesticide-induced animal models? Trends Pharmacol Sci 30:475-83 (2009) PMID:19729209 [env_factor]
* Quadri M et al. Mutation in the SYNJ1 gene associated with autosomal recessive, early-onset Parkinsonism. Hum Mutat 34:1208-15 (2013) doi:10.1002/humu.22373
* Appel-Cresswell S et al. Clinical, positron emission tomography, and pathological studies of DNAJC13 p.N855S Parkinsonism. Mov Disord 29:1684-7 (2014) doi:10.1002/mds.26019
* Lesage S et al. Loss of VPS13C Function in Autosomal-Recessive Parkinsonism Causes Mitochondrial Dysfunction and Increases PINK1/Parkin-Dependent Mitophagy. Am J Hum Genet 98:500-13 (2016) doi:10.1016/j.ajhg.2016.01.014
